Reaction: NADP+ + Coenzyme A + Reduced glutathione <-> H+ + NADPH + CoA-glutathione (SABIO-RK)
KEGG Reaction: R05714
MetaNetX Reaction: MNXR109778
Rhea Reaction: 14617
MetaCyc Reaction: COA-GLUTATHIONE-REDUCTASE-NADPH-RXN

Homo sapiens: protein-disulfide reductase (glutathione) (EC 1.8.4.2), GLRX2 (Q9NS18). Source: Human mitochondrial glutaredoxin reduces S-glutathionylated proteins with high affinity accepting electrons from either glutathione or thioredoxin reductase (PMID 14676218).
  - NADPH + CoA-glutathione + H+ => Coenzyme A + NADP+ + Reduced glutathione
Staphylococcus aureus: CoA-disulfide reductase (EC 1.8.1.14), cdr (O52582). Source: Coenzyme A disulfide reductase, the primary low molecular weight disulfide reductase from Staphylococcus aureus. Purification and characterization of the native enzyme (PMID 9488707).
  - CoA-glutathione + NADPH + H+ => Reduced glutathione + NADP+ + Coenzyme A; rate law Michaelis-Menten; pH 7.8, 37 °C; kcat/Km(CoA-glutathione) 7.2e+05 ± 8e+04 M^-1 s^-1, kcat 800 ± 70 s^-1, Km(CoA-glutathione) 0.0011 ± 0.0002 M, concentration(CoA-glutathione) 1e-05 to 0.001 M, concentration(NADPH) 0.0002 M, concentration(unknown compound) 2e-09 to 1e-08 M